TAOK1
Type: protein
Organism: Homo sapiens
Identifier: Q7L7X3
Protein name: Serine/threonine-protein kinase TAO1

Targets:
1. TAOK1 up-regulates the activity of MAP2K3 by phosphorylation at Ser218. PMID 9786855
2. TAOK1 up-regulates the activity of MARK2 by phosphorylation at Thr208. PMID 18424437
3. TAOK1 up-regulates STK3 by phosphorylation. PMID 23431053
4. TAOK1 up-regulates STK3/4 (protein family) by phosphorylation. PMID 23431053
5. TAOK1 up-regulates STK4 by phosphorylation. PMID 23431053